KCNJ2: innate immunity interactions
Curated in InnateDB. Organism: Homo sapiens.

- KCNJ2 physically interacts with SNTA1 (physical interaction). peptide array, PMID 15123239